Enzyme: ITCH
Organism: Homo sapiens
Modification: polyubiquitination
Protein name: E3 ubiquitin-protein ligase Itchy homolog

Substrates and sites (the sources may list a subunit or partner of the modifying enzyme):
- H1-2: Lys46 [SIGNOR; PMID 30517763]